One subsystem of iEC55989_1330, a genome-scale metabolic model of Escherichia coli 55989: 333 reactions and 244 genes (part 1 of 2).

reaction | equation | compartment | EC | gene rule | PMID
D-sorbitol transport via PEP:Pyr PTS (periplasm) | Phosphoenolpyruvate [cytosol] + D-Sorbitol [periplasm] => Pyruvate [cytosol] + D-Sorbitol 6-phosphate [cytosol] | several | - | ptsH and ptsI and srlA and srlB and srlE | -
Pyruvate reversible transport via proton symport (periplasm) | H+ [periplasm] + Pyruvate [periplasm] <=> H+ [cytosol] + Pyruvate [cytosol] | several | - | - | -
L-rhamnose transport via proton symport (periplasm) | H+ [periplasm] + L-Rhamnose [periplasm] => H+ [cytosol] + L-Rhamnose [cytosol] | several | - | rhaT | -
Shikimate transport in via proton symport (periplasm) | H+ [periplasm] + Shikimate [periplasm] => H+ [cytosol] + Shikimate [cytosol] | several | - | shiA | -
D-ribose transport via ABC system (periplasm) | ATP [cytosol] + H2O [cytosol] + D-Ribose [periplasm] => ADP [cytosol] + H+ [cytosol] + Phosphate [cytosol] + D-Ribose [cytosol] | several | 3.6.3.17 | (yjfF and ytfQ and ytfR and ytfT) or (rbsA and rbsB and rbsC and rbsD) | -
L-serine reversible transport via proton symport (periplasm) | H+ [periplasm] + L-Serine [periplasm] <=> H+ [cytosol] + L-Serine [cytosol] | several | - | sdaC or tdcC | -
L-serine via sodium symport (periplasm) | Sodium [periplasm] + L-Serine [periplasm] => Sodium [cytosol] + L-Serine [cytosol] | several | - | sstT | -
2-Acyl-sn-glycero-3-phosphatidate (n-C12:0) transporter via facilitated diffusion (periplasm) | 2-dodecanoyl-sn-glycerol 3-phosphate [periplasm] => 2-dodecanoyl-sn-glycerol 3-phosphate [cytosol] | several | - | ygeD | -
2-Acyl-sn-glycero-3-phosphatidate (n-C14:0) transporter via facilitated diffusion (periplasm) | 2-tetradecanoyl-sn-glycerol 3-phosphate [periplasm] => 2-tetradecanoyl-sn-glycerol 3-phosphate [cytosol] | several | - | ygeD | -
2-Acyl-sn-glycero-3-phosphatidate (n-C14:1) transporter via facilitated diffusion (periplasm) | 2-tetradec-7-enoyl-sn-glycerol 3-phosphate [periplasm] => 2-tetradec-7-enoyl-sn-glycerol 3-phosphate [cytosol] | several | - | ygeD | -
2-Acyl-sn-glycero-3-phosphatidate (n-C16:0) transporter via facilitated diffusion (periplasm) | 2-hexadecanoyl-sn-glycerol 3-phosphate [periplasm] => 2-hexadecanoyl-sn-glycerol 3-phosphate [cytosol] | several | - | ygeD | -
2-Acyl-sn-glycero-3-phosphatidate (n-C16:1) transporter via facilitated diffusion (periplasm) | 2-hexadec-9-enoyl-sn-glycerol 3-phosphate [periplasm] => 2-hexadec-9-enoyl-sn-glycerol 3-phosphate [cytosol] | several | - | ygeD | -
2-Acyl-sn-glycero-3-phosphatidate (n-C18:0) transporter via facilitated diffusion (periplasm) | 2-octadecanoyl-sn-glycerol 3-phosphate [periplasm] => 2-octadecanoyl-sn-glycerol 3-phosphate [cytosol] | several | - | ygeD | -
2-Acyl-sn-glycero-3-phosphatidate (n-C18:1) transporter via facilitated diffusion (periplasm) | 2-octadec-11-enoyl-sn-glycerol 3-phosphate [periplasm] => 2-octadec-11-enoyl-sn-glycerol 3-phosphate [cytosol] | several | - | ygeD | -
2-Acyl-sn-glycero-3-phosphoethanolamine (n-C12:0) transporter via facilitated diffusion (periplasm) | 2-Acyl-sn-glycero-3-phosphoethanolamine (n-C12:0) [periplasm] => 2-Acyl-sn-glycero-3-phosphoethanolamine (n-C12:0) [cytosol] | several | - | ygeD | -
2-Acyl-sn-glycero-3-phosphoethanolamine (n-C14:0) transporter via facilitated diffusion (periplasm) | 2-Acyl-sn-glycero-3-phosphoethanolamine (n-C14:0) [periplasm] => 2-Acyl-sn-glycero-3-phosphoethanolamine (n-C14:0) [cytosol] | several | - | ygeD | -
2-Acyl-sn-glycero-3-phosphoethanolamine (n-C14:1) transporter via facilitated diffusion (periplasm) | 2-Acyl-sn-glycero-3-phosphoethanolamine (n-C14:1) [periplasm] => 2-Acyl-sn-glycero-3-phosphoethanolamine (n-C14:1) [cytosol] | several | - | ygeD | -
2-Acyl-sn-glycero-3-phosphoethanolamine (n-C16:0) transporter via facilitated diffusion (periplasm) | 2-Acyl-sn-glycero-3-phosphoethanolamine (n-C16:0) [periplasm] => 2-Acyl-sn-glycero-3-phosphoethanolamine (n-C16:0) [cytosol] | several | - | ygeD | -
2-Acyl-sn-glycero-3-phosphoethanolamine (n-C16:1) transporter via facilitated diffusion (periplasm) | 2-Acyl-sn-glycero-3-phosphoethanolamine (n-C16:1) [periplasm] => 2-Acyl-sn-glycero-3-phosphoethanolamine (n-C16:1) [cytosol] | several | - | ygeD | -
2-Acyl-sn-glycero-3-phosphoethanolamine (n-C18:0) transporter via facilitated diffusion (periplasm) | 2-Acyl-sn-glycero-3-phosphoethanolamine (n-C18:0) [periplasm] => 2-Acyl-sn-glycero-3-phosphoethanolamine (n-C18:0) [cytosol] | several | - | ygeD | -
2-Acyl-sn-glycero-3-phosphoethanolamine (n-C18:1) transporter via facilitated diffusion (periplasm) | 2-Acyl-sn-glycero-3-phosphoethanolamine (n-C18:1) [periplasm] => 2-Acyl-sn-glycero-3-phosphoethanolamine (n-C18:1) [cytosol] | several | - | ygeD | -
1,2 diacylglycerol transport via flipping (periplasm to cytoplasm, n-C12:0) | 1,2-Diacyl-sn-glycerol (didodecanoyl, n-C12:0) [periplasm] => 1,2-Diacyl-sn-glycerol (didodecanoyl, n-C12:0) [cytosol] | several | - | - | -
1,2 diacylglycerol transport via flipping (periplasm to cytoplasm, n-C14:0) | 1,2-Diacyl-sn-glycerol (ditetradecanoyl, n-C14:0) [periplasm] => 1,2-Diacyl-sn-glycerol (ditetradecanoyl, n-C14:0) [cytosol] | several | - | - | -
2-Acyl-sn-glycero-3-phosphoglycerol (n-C12:0) transporter via facilitated diffusion (periplasm) | 2-Acyl-sn-glycero-3-phosphoglycerol (n-C12:0) [periplasm] => 2-Acyl-sn-glycero-3-phosphoglycerol (n-C12:0) [cytosol] | several | - | ygeD | -
2-Acyl-sn-glycero-3-phosphoglycerol (n-C14:0) transporter via facilitated diffusion (periplasm) | 2-Acyl-sn-glycero-3-phosphoglycerol (n-C14:0) [periplasm] => 2-Acyl-sn-glycero-3-phosphoglycerol (n-C14:0) [cytosol] | several | - | ygeD | -
2-Acyl-sn-glycero-3-phosphoglycerol (n-C14:1) transporter via facilitated diffusion (periplasm) | 2-Acyl-sn-glycero-3-phosphoglycerol (n-C14:1) [periplasm] => 2-Acyl-sn-glycero-3-phosphoglycerol (n-C14:1) [cytosol] | several | - | ygeD | -
1,2 diacylglycerol transport via flipping (periplasm to cytoplasm, n-C14:1) | 1,2-Diacyl-sn-glycerol (ditetradec-7-enoyl, n-C14:1) [periplasm] => 1,2-Diacyl-sn-glycerol (ditetradec-7-enoyl, n-C14:1) [cytosol] | several | - | - | -
1,2 diacylglycerol transport via flipping (periplasm to cytoplasm, n-C16:0) | 1,2-Diacyl-sn-glycerol (dihexadecanoyl, n-C16:0) [periplasm] => 1,2-Diacyl-sn-glycerol (dihexadecanoyl, n-C16:0) [cytosol] | several | - | - | -
1,2 diacylglycerol transport via flipping (periplasm to cytoplasm, n-C16:1) | 1,2-Diacyl-sn-glycerol (dihexadec-9-enoyl, n-C16:1) [periplasm] => 1,2-Diacyl-sn-glycerol (dihexadec-9-enoyl, n-C16:1) [cytosol] | several | - | - | -
1,2 diacylglycerol transport via flipping (periplasm to cytoplasm, n-C18:0) | 1,2-Diacyl-sn-glycerol (dioctadecanoyl, n-C18:0) [periplasm] => 1,2-Diacyl-sn-glycerol (dioctadecanoyl, n-C18:0) [cytosol] | several | - | - | -
1,2 diacylglycerol transport via flipping (periplasm to cytoplasm, n-C18:1) | 1,2-Diacyl-sn-glycerol (dioctadec-11-enoyl, n-C18:1) [periplasm] => 1,2-Diacyl-sn-glycerol (dioctadec-11-enoyl, n-C18:1) [cytosol] | several | - | - | -
(R)-Propane-1,2-diol facilitated transport (periplasm) | (R)-Propane-1,2-diol [periplasm] <=> (R)-Propane-1,2-diol [cytosol] | several | - | - | -
(S)-Propane-1,2-diol facilitated transport (periplasm) | (S)-Propane-1,2-diol [periplasm] <=> (S)-Propane-1,2-diol [cytosol] | several | - | - | -
1,4-alpha-D-glucan transport via ABC system (periplasm) | 1,4-alpha-D-glucan [periplasm] + ATP [cytosol] + H2O [cytosol] => 1,4-alpha-D-glucan [cytosol] + ADP [cytosol] + H+ [cytosol] + Phosphate [cytosol] | several | - | malE and malF and malG and malK | -
2-Acyl-sn-glycero-3-phosphoglycerol (n-C16:0) transporter via facilitated diffusion (periplasm) | 2-Acyl-sn-glycero-3-phosphoglycerol (n-C16:0) [periplasm] => 2-Acyl-sn-glycero-3-phosphoglycerol (n-C16:0) [cytosol] | several | - | ygeD | -
2-Acyl-sn-glycero-3-phosphoglycerol (n-C16:1) transporter via facilitated diffusion (periplasm) | 2-Acyl-sn-glycero-3-phosphoglycerol (n-C16:1) [periplasm] => 2-Acyl-sn-glycero-3-phosphoglycerol (n-C16:1) [cytosol] | several | - | ygeD | -
2-Acyl-sn-glycero-3-phosphoglycerol (n-C18:0) transporter via facilitated diffusion (periplasm) | 2-Acyl-sn-glycero-3-phosphoglycerol (n-C18:0) [periplasm] => 2-Acyl-sn-glycero-3-phosphoglycerol (n-C18:0) [cytosol] | several | - | ygeD | -
2-Acyl-sn-glycero-3-phosphoglycerol (n-C18:1) transporter via facilitated diffusion (periplasm) | 2-Acyl-sn-glycero-3-phosphoglycerol (n-C18:1) [periplasm] => 2-Acyl-sn-glycero-3-phosphoglycerol (n-C18:1) [cytosol] | several | - | ygeD | -
2,3-diaminopropionate transport in via proton symport | 2,3-diaminopropionate [periplasm] + H+ [periplasm] => 2,3-diaminopropionate [cytosol] + H+ [cytosol] | several | - | - | -
3-hydroxypropionate transport via proton symport (periplasm) | 3-Hydroxypropanoate [cytosol] + H+ [cytosol] => 3-Hydroxypropanoate [periplasm] + H+ [periplasm] | several | - | - | -
Acetaldehyde reversible transport (periplasm) | Acetaldehyde [periplasm] <=> Acetaldehyde [cytosol] | several | - | none (spontaneous) | -
5-Dehydro-D-gluconate transport via proton symport, reversible (periplasm) | 5-Dehydro-D-gluconate [periplasm] + H+ [periplasm] <=> 5-Dehydro-D-gluconate [cytosol] + H+ [cytosol] | several | - | idnT | -
5-Methylthio-D-ribose transport via proton symport (periplasm) | 5-Methylthio-D-ribose [cytosol] + H+ [cytosol] => 5-Methylthio-D-ribose [periplasm] + H+ [periplasm] | several | - | - | -
N-Acetyl-D-glucosamine transport via PEP:Pyr PTS  (periplasm) | N-Acetyl-D-glucosamine [periplasm] + Phosphoenolpyruvate [cytosol] => N-Acetyl-D-glucosamine 6-phosphate [cytosol] + Pyruvate [cytosol] | several | - | (crr and ptsG and ptsH and ptsI) or (nagE and ptsH and ptsI) | -
N-acetyl-D-mannosamine transport via PTS  (periplasm) | N-Acetyl-D-mannosamine [periplasm] + Phosphoenolpyruvate [cytosol] => N-Acetyl-D-mannosamine 6-phosphate [cytosol] + Pyruvate [cytosol] | several | - | manX and manY and manZ and ptsH and ptsI | -
N-acetylmuramate transport via PEP:Pyr PTS (periplasm) | N-Acetylmuramate [periplasm] + Phosphoenolpyruvate [cytosol] => N-acetylmuramate 6-phosphate [cytosol] + Pyruvate [cytosol] | several | - | crr and murP and ptsH and ptsI | -
N-acetylneuraminate proton symport (periplasm) | N-Acetylneuraminate [periplasm] + H+ [periplasm] => N-Acetylneuraminate [cytosol] + H+ [cytosol] | several | - | nanT | -
O-Acetyl-L-serine export via facilitated transport | O-Acetyl-L-serine [cytosol] => O-Acetyl-L-serine [periplasm] | several | - | yfiK or eamA | -
Acetate reversible transport via proton symport (periplasm) | Acetate [periplasm] + H+ [periplasm] <=> Acetate [cytosol] + H+ [cytosol] | several | - | - | -
Na+/Acetate symport (periplasm) | Acetate [periplasm] + Sodium [periplasm] => Acetate [cytosol] + Sodium [cytosol] | several | - | actP | -
Adenine transport via proton symport (reversible) (periplasm) | Adenine [periplasm] + H+ [periplasm] <=> Adenine [cytosol] + H+ [cytosol] | several | - | yicE or yicO | -
Adenosine transport in via proton symport (periplasm) | Adenosine [periplasm] + H+ [periplasm] => Adenosine [cytosol] + H+ [cytosol] | several | - | nupG or nupC | -
Adenosine transport in via proton symport (periplasm) | Adenosine [periplasm] + H+ [periplasm] <=> Adenosine [cytosol] + H+ [cytosol] | several | - | xapB | -
Adenosylcobalamin transport via ABC system (periplasm) | Adenosylcobalamin [periplasm] + ATP [cytosol] + H2O [cytosol] => Adenosylcobalamin [cytosol] + ADP [cytosol] + H+ [cytosol] + Phosphate [cytosol] | several | - | btuC and btuD and btuF | -
D-alanyl-D-alanine (DalaDala) transport via ABC system (periplasm) | D-Alanyl-D-alanine [periplasm] + ATP [cytosol] + H2O [cytosol] => ADP [cytosol] + D-Alanyl-D-alanine [cytosol] + H+ [cytosol] + Phosphate [cytosol] | several | - | (ddpA and ddpB and ddpC and ddpD and ddpF) or (dppA and dppB and dppC and dppD and dppF) | -
2-oxoglutarate reversible transport via symport (periplasm) | 2-Oxoglutarate [periplasm] + H+ [periplasm] <=> 2-Oxoglutarate [cytosol] + H+ [cytosol] | several | - | kgtP | -
L-alanine transport via ABC system (periplasm) | L-Alanine [periplasm] + ATP [cytosol] + H2O [cytosol] => ADP [cytosol] + L-Alanine [cytosol] + H+ [cytosol] + Phosphate [cytosol] | several | - | livF and livG and livH and livJ and livM | -
L-alanine transport in via proton symport (periplasm) | L-Alanine [periplasm] + H+ [periplasm] <=> L-Alanine [cytosol] + H+ [cytosol] | several | - | - | -
L-alanine transport in via proton symport (periplasm) | L-Alanine [periplasm] + H+ [periplasm] => L-Alanine [cytosol] + H+ [cytosol] | several | - | cycA | -
L-alanine transport in via sodium symport (periplasm) | L-Alanine [periplasm] + Sodium [periplasm] => L-Alanine [cytosol] + Sodium [cytosol] | several | - | yaaJ | -
Allantoin transport in via proton symport (periplasm) | Allantoin [periplasm] + H+ [periplasm] <=> Allantoin [cytosol] + H+ [cytosol] | several | - | ybbW | -
Aerobactin transport via ABC system (periplasm) | Aerobactin [periplasm] + ATP [cytosol] + H2O [cytosol] => ADP [cytosol] + Aerobactin [cytosol] + H+ [cytosol] + Phosphate [cytosol] | several | - | fhuB and fhuC and fhuD | -
Arbutin transport via PEP:Pyr PTS (periplasm) | Arbutin [periplasm] + Phosphoenolpyruvate [cytosol] => Arbutin 6-phosphate [cytosol] + Pyruvate [cytosol] | several | - | (bglF and ptsH and ptsI) or (ascF and ptsH and ptsI) | -
L-ascorbate transport via PEP:Pyr PTS (periplasm) | L-Ascorbate [periplasm] + Phosphoenolpyruvate [cytosol] => L-ascorbate-6-phosphate [cytosol] + Pyruvate [cytosol] | several | - | ptsH and ptsI and ulaC and ulaB and ulaA | -
L-asparagine transport via ABC system (periplasm) | L-Asparagine [periplasm] + ATP [cytosol] + H2O [cytosol] => ADP [cytosol] + L-Asparagine [cytosol] + H+ [cytosol] + Phosphate [cytosol] | several | - | - | -
L-asparagine reversible transport via proton symport (periplasm) | L-Asparagine [periplasm] + H+ [periplasm] <=> L-Asparagine [cytosol] + H+ [cytosol] | several | - | ansP | -
Arsenite efflux via ATP hydrolysis (periplasm) | Arsenite [cytosol] + ATP [cytosol] + H2O [cytosol] => ADP [cytosol] + Arsenite [periplasm] + H+ [cytosol] + Phosphate [cytosol] | several | 3.6.3.16 | arsB | -
L-aspartate transport via ABC system (periplasm) | L-Aspartate [periplasm] + ATP [cytosol] + H2O [cytosol] => ADP [cytosol] + L-Aspartate [cytosol] + H+ [cytosol] + Phosphate [cytosol] | several | 3.6.3.21 | gltI and gltJ and gltK and gltL | -
L-aspartate transport in via proton symport (periplasm) | L-Aspartate [periplasm] + H+ [periplasm] <=> L-Aspartate [cytosol] + H+ [cytosol] | several | - | - | -
Aspartate transport via proton symport (2 H) (periplasm) | L-Aspartate [periplasm] + 2 H+ [periplasm] => L-Aspartate [cytosol] + 2 H+ [cytosol] | several | - | dctA | -
L-asparate transport via proton symport (3 H) (periplasm) | L-Aspartate [periplasm] + 3 H+ [periplasm] => L-Aspartate [cytosol] + 3 H+ [cytosol] | several | - | dcuA or dcuB | -
Beta-alanine transport in via proton symport (periplasm) | Beta-Alanine [periplasm] + H+ [periplasm] => Beta-Alanine [cytosol] + H+ [cytosol] | several | - | cycA | -
L-aspartate transport in via proton symport (periplasm) | L-Aspartate [periplasm] + H+ [periplasm] => L-Aspartate [cytosol] + H+ [cytosol] | several | - | gltP | -
Biotin transport via proton symport (periplasm) | Biotin [periplasm] + H+ [periplasm] => Biotin [cytosol] + H+ [cytosol] | several | - | - | -
Butanesulfonate transport via ABC system (periplasm) | ATP [cytosol] + Butanesulfonate [periplasm] + H2O [cytosol] => ADP [cytosol] + Butanesulfonate [cytosol] + H+ [cytosol] + Phosphate [cytosol] | several | - | (ssuA and ssuB and ssuC) or (tauA and tauB and tauC) | -
Cobinamide transport via ABC system (uptake, periplasm) | ATP [cytosol] + Cobinamide [periplasm] + H2O [cytosol] => ADP [cytosol] + Cobinamide [cytosol] + H+ [cytosol] + Phosphate [cytosol] | several | 3.6.3.33 | btuC and btuD and btuF | -
Cob(1)alamin transport via ABC system (periplasm) | ATP [cytosol] + Cob(I)alamin [periplasm] + H2O [cytosol] => ADP [cytosol] + Cob(I)alamin [cytosol] + H+ [cytosol] + Phosphate [cytosol] | several | 3.6.3.33 | btuC and btuD and btuF | -
L-Cysteinylglycine (Cys-Gly) transport via ABC system (periplasm) | ATP [cytosol] + Cys Gly [periplasm] + H2O [cytosol] => ADP [cytosol] + Cys Gly [cytosol] + H+ [cytosol] + Phosphate [cytosol] | several | - | dppA and dppB and dppC and dppD and dppF | -
Choline transport via ABC system (periplasm) | ATP [cytosol] + Choline [periplasm] + H2O [cytosol] => ADP [cytosol] + Choline [cytosol] + H+ [cytosol] + Phosphate [cytosol] | several | - | yehW and yehX and yehY and yehZ | -
Choline transport via proton symport (periplasm) | Choline [periplasm] + H+ [periplasm] => Choline [cytosol] + H+ [cytosol] | several | - | betT or yeaV | -
Chitobiose transport via PEP:Pyr PTS (periplasm) | N,N'-diacetylchitobiose [periplasm] + Phosphoenolpyruvate [cytosol] => Diacetylchitobiose-6-phosphate [cytosol] + Pyruvate [cytosol] | several | - | ptsI | -
CO2 transporter via diffusion (periplasm) | CO2 [periplasm] <=> CO2 [cytosol] | several | - | none (spontaneous) | -
Coprogen transport via ABC system (periplasm) | ATP [cytosol] + Coprogen [periplasm] + H2O [cytosol] => ADP [cytosol] + Coprogen [cytosol] + H+ [cytosol] + Phosphate [cytosol] | several | - | fhuB and fhuC and fhuD | -
Crotonobetaine transport via ABC system (periplasm) | ATP [cytosol] + Crotonobetaine [periplasm] + H2O [cytosol] => ADP [cytosol] + Crotonobetaine [cytosol] + H+ [cytosol] + Phosphate [cytosol] | several | - | proV and proW and proX | -
Cronobetaine outward transport (H+ antiport) | Crotonobetaine [periplasm] + H+ [periplasm] <=> Crotonobetaine [cytosol] + H+ [cytosol] | several | - | proP | -
L-carnitine transport via ABC system (periplasm) | ATP [cytosol] + L-Carnitine [periplasm] + H2O [cytosol] => ADP [cytosol] + L-Carnitine [cytosol] + H+ [cytosol] + Phosphate [cytosol] | several | - | proV and proW and proX | -
L-carnitine outward transport (H+ antiport) | L-Carnitine [periplasm] + H+ [periplasm] <=> L-Carnitine [cytosol] + H+ [cytosol] | several | - | proP | -
Carnitine/butyrobetaine antiporter (periplasm) | L-Carnitine [periplasm] + Gamma-butyrobetaine [cytosol] => L-Carnitine [cytosol] + Gamma-butyrobetaine [periplasm] | several | - | caiT | -
Cytosine transport in via proton symport (periplasm) | Cytosine [periplasm] + H+ [periplasm] => Cytosine [cytosol] + H+ [cytosol] | several | - | codB | -
Cyanate transport via proton symport (periplasm) | Cyanate [periplasm] + H+ [periplasm] => Cyanate [cytosol] + H+ [cytosol] | several | - | cynX | -
D-cysteine uptake via ABC system (periplasm) | ATP [cytosol] + D-Cysteine [periplasm] + H2O [cytosol] => ADP [cytosol] + D-Cysteine [cytosol] + H+ [cytosol] + Phosphate [cytosol] | several | - | - | -
Cytidine transport in via proton symport (periplasm) | Cytidine [periplasm] + H+ [periplasm] <=> Cytidine [cytosol] + H+ [cytosol] | several | - | xapB | -
Cytidine transport in via proton symport (periplasm) | Cytidine [periplasm] + H+ [periplasm] => Cytidine [cytosol] + H+ [cytosol] | several | - | nupC or nupG | -
Deoxyadenosine transport in via proton symport (periplasm) | Deoxyadenosine [periplasm] + H+ [periplasm] => Deoxyadenosine [cytosol] + H+ [cytosol] | several | - | nupG or nupC | -
D-lactate transport via proton symport (periplasm) | H+ [periplasm] + D-Lactate [periplasm] <=> H+ [cytosol] + D-Lactate [cytosol] | several | - | yghK | -
M-diaminopimelic acid ABC transport (periplasm) | Meso-2,6-Diaminoheptanedioate [periplasm] + ATP [cytosol] + H2O [cytosol] => Meso-2,6-Diaminoheptanedioate [cytosol] + ADP [cytosol] + H+ [cytosol] + Phosphate [cytosol] | several | - | - | -
D-alanine transport in via proton symport (periplasm) | D-Alanine [periplasm] + H+ [periplasm] => D-Alanine [cytosol] + H+ [cytosol] | several | - | cycA | -
2-dehydro-3-deoxy-D-gluconate transport via proton symport, reversible (periplasm) | 2-Dehydro-3-deoxy-D-gluconate [periplasm] + H+ [periplasm] <=> 2-Dehydro-3-deoxy-D-gluconate [cytosol] + H+ [cytosol] | several | - | kdgT | -
Deoxycytidine transport in via proton symport (periplasm) | Deoxycytidine [periplasm] + H+ [periplasm] => Deoxycytidine [cytosol] + H+ [cytosol] | several | - | nupC or nupG | -
Deoxyguanosine transport in via proton symport (periplasm) | Deoxyguanosine [periplasm] + H+ [periplasm] => Deoxyguanosine [cytosol] + H+ [cytosol] | several | - | nupG | -
Dihydroxyacetone transport via facilitated diffusion (periplasm) | Dihydroxyacetone [periplasm] <=> Dihydroxyacetone [cytosol] | several | - | - | -
Deoxyinosine transport in via proton symport (periplasm) | Deoxyinosine [periplasm] + H+ [periplasm] => Deoxyinosine [cytosol] + H+ [cytosol] | several | - | nupG | -
Dimethyl sulfoxide transport via diffusion (periplasm) | Dimethyl sulfoxide [periplasm] <=> Dimethyl sulfoxide [cytosol] | several | - | none (spontaneous) | -
D-serine transport in via proton symport (periplasm) | H+ [periplasm] + D-Serine [periplasm] => H+ [cytosol] + D-Serine [cytosol] | several | - | cycA | -
Deoxyuridine transport in via proton symport (periplasm) | Deoxyuridine [periplasm] + H+ [periplasm] => Deoxyuridine [cytosol] + H+ [cytosol] | several | - | nupG or nupC | -
Ethanolamine transport in via proton symport | Ethanolamine [periplasm] + H+ [periplasm] => Ethanolamine [cytosol] + H+ [cytosol] | several | - | - | -
Ethanesulfonate transport via ABC system (periplasm) | ATP [cytosol] + Ethanesulfonate [periplasm] + H2O [cytosol] => ADP [cytosol] + Ethanesulfonate [cytosol] + H+ [cytosol] + Phosphate [cytosol] | several | - | ssuA and ssuB and ssuC | -
Ethanol reversible transport via diffusion (periplasm) | Ethanol [periplasm] <=> Ethanol [cytosol] | several | - | none (spontaneous) | -
Fructose-6-phosphate transport via phosphate antiport (periplasm) | D-Fructose 6-phosphate [periplasm] + 2 Phosphate [cytosol] => D-Fructose 6-phosphate [cytosol] + 2 Phosphate [periplasm] | several | - | uhpT | -
Fructoselysine transport via proton symport (periplasm) | Fructoselysine [periplasm] + H+ [periplasm] => Fructoselysine [cytosol] + H+ [cytosol] | several | - | frlA | -
D-fructuronate transport via proton symport, reversible (periplasm) | D-Fructuronate [periplasm] + H+ [periplasm] <=> D-Fructuronate [cytosol] + H+ [cytosol] | several | - | gntP | -
Fructose transport via PEP:Pyr PTS (f6p generating) (periplasm) | D-Fructose [periplasm] + Phosphoenolpyruvate [cytosol] => D-Fructose 6-phosphate [cytosol] + Pyruvate [cytosol] | several | - | manX and manY and manZ and ptsH and ptsI | -
D-fructose transport via PEP:Pyr PTS (periplasm) | D-Fructose [periplasm] + Phosphoenolpyruvate [cytosol] => D-Fructose 1-phosphate [cytosol] + Pyruvate [cytosol] | several | - | fruA and fruB and ptsH and ptsI | -
L-fucose transport via proton symport (periplasm) | L-Fucose [periplasm] + H+ [periplasm] <=> L-Fucose [cytosol] + H+ [cytosol] | several | - | fucP | -
Fumarate transport via proton symport (2 H) (periplasm) | Fumarate [periplasm] + 2 H+ [periplasm] => Fumarate [cytosol] + 2 H+ [cytosol] | several | - | dctA | -
Fumarate transport via proton symport (3 H) (periplasm) | Fumarate [periplasm] + 3 H+ [periplasm] => Fumarate [cytosol] + 3 H+ [cytosol] | several | - | dcuA or dcuB or dcuC | -
Enterochelin transport (secretion) | Enterochelin [cytosol] + H+ [periplasm] => Enterochelin [periplasm] + H+ [cytosol] | several | - | ybdA | -
Sn-glycerol-3-phosphocholine transport via ABC system (periplasm) | ATP [cytosol] + Sn-Glycero-3-phosphocholine [periplasm] + H2O [cytosol] => ADP [cytosol] + Sn-Glycero-3-phosphocholine [cytosol] + H+ [cytosol] + Phosphate [cytosol] | several | - | ugpA and ugpB and ugpC and ugpE | -
Sn-glycerol-3-phosphoethanolamine transport via ABC system (periplasm) | ATP [cytosol] + Sn-Glycero-3-phosphoethanolamine [periplasm] + H2O [cytosol] => ADP [cytosol] + Sn-Glycero-3-phosphoethanolamine [cytosol] + H+ [cytosol] + Phosphate [cytosol] | several | - | ugpA and ugpB and ugpC and ugpE | -
Sn-glycerol-3-phosphoglycerol transport via ABC system (periplasm) | ATP [cytosol] + Glycerophosphoglycerol [periplasm] + H2O [cytosol] => ADP [cytosol] + Glycerophosphoglycerol [cytosol] + H+ [cytosol] + Phosphate [cytosol] | several | - | ugpA and ugpB and ugpC and ugpE | -
Sn-glycerol-3-phosphoethanolamine transport via ABC system (periplasm) | ATP [cytosol] + Sn-Glycero-3-phospho-1-inositol [periplasm] + H2O [cytosol] => ADP [cytosol] + Sn-Glycero-3-phospho-1-inositol [cytosol] + H+ [cytosol] + Phosphate [cytosol] | several | - | ugpA and ugpB and ugpC and ugpE | -
Sn-glycerol-3-phosphoserine transport via ABC system (periplasm) | ATP [cytosol] + Glycerophosphoserine [periplasm] + H2O [cytosol] => ADP [cytosol] + Glycerophosphoserine [cytosol] + H+ [cytosol] + Phosphate [cytosol] | several | - | ugpA and ugpB and ugpC and ugpE | -
Formaldehyde transport via diffusion (periplasm) | Formaldehyde [periplasm] <=> Formaldehyde [cytosol] | several | - | none (spontaneous) | -
Glucose-6-phosphate transport via phosphate antiport (periplasm) | D-Glucose 6-phosphate [periplasm] + 2 Phosphate [cytosol] => D-Glucose 6-phosphate [cytosol] + 2 Phosphate [periplasm] | several | - | uhpT | -
L-galactonate transport via proton symport (periplasm) | L-Galactonate [periplasm] + H+ [periplasm] => L-Galactonate [cytosol] + H+ [cytosol] | several | - | yjiZ | -
D-galactonate transport via proton symport (periplasm) | D-Galactonate [periplasm] + H+ [periplasm] => D-Galactonate [cytosol] + H+ [cytosol] | several | - | dgoT | -
D-gluconate transport via proton symport, reversible (periplasm) | D-Gluconate [periplasm] + H+ [periplasm] <=> D-Gluconate [cytosol] + H+ [cytosol] | several | - | gntP or gntU or gntT or idnT | -
D-galactarte transport via proton symport, reversible (periplasm) | D-Galactarate [periplasm] + H+ [periplasm] <=> D-Galactarate [cytosol] + H+ [cytosol] | several | - | gudP or garP | -
D-glucarate transport via proton symport, reversible (periplasm) | D-Glucarate [periplasm] + H+ [periplasm] <=> D-Glucarate [cytosol] + H+ [cytosol] | several | - | garP or gudP | -
Galactitol transport via PEP:Pyr PTS (periplasm) | Galactitol [periplasm] + Phosphoenolpyruvate [cytosol] => Galactitol 1-phosphate [cytosol] + Pyruvate [cytosol] | several | - | gatA and gatB and gatC and ptsH and ptsI | -
D-galacturonate transport via proton symport, reversible (periplasm) | D-Galacturonate [periplasm] + H+ [periplasm] <=> D-Galacturonate [cytosol] + H+ [cytosol] | several | - | exuT | -
D-galactose transport via ABC system (periplasm) | ATP [cytosol] + D-Galactose [periplasm] + H2O [cytosol] => ADP [cytosol] + D-Galactose [cytosol] + H+ [cytosol] + Phosphate [cytosol] | several | 3.6.3.17 | (mglA and mglB and mglC) or (yjfF and ytfQ and ytfR and ytfT) | -
D-galactose transport in via proton symport (periplasm) | D-Galactose [periplasm] + H+ [periplasm] => D-Galactose [cytosol] + H+ [cytosol] | several | - | galP | -
D-glucuronate transport via proton symport, reversible (periplasm) | D-Glucuronate [periplasm] + H+ [periplasm] <=> D-Glucuronate [cytosol] + H+ [cytosol] | several | - | kdgT or exuT | -
D-Glucosamine 6-phosphate transport via phosphate antiport (periplasm) | D-Glucosamine 6-phosphate [periplasm] + 2 Phosphate [cytosol] => D-Glucosamine 6-phosphate [cytosol] + 2 Phosphate [periplasm] | several | - | uhpT | -
D-glucose transport via ABC system (periplasm) | ATP [cytosol] + D-Glucose [periplasm] + H2O [cytosol] => ADP [cytosol] + D-Glucose [cytosol] + H+ [cytosol] + Phosphate [cytosol] | several | 3.6.3.17 | mglA and mglB and mglC | -
D-glucose transport via PEP:Pyr PTS (periplasm) | D-Glucose [periplasm] + Phosphoenolpyruvate [cytosol] => D-Glucose 6-phosphate [cytosol] + Pyruvate [cytosol] | several | - | (crr and malX and ptsH and ptsI) or (crr and ptsG and ptsH and ptsI) or (manX and manY and manZ and ptsH and ptsI) | -
D-glucose transport in via proton symport (periplasm) | D-Glucose [periplasm] + H+ [periplasm] => D-Glucose [cytosol] + H+ [cytosol] | several | - | galP | -
D-glucosamine transport via PEP:Pyr PTS (periplasm) | D-Glucosamine [periplasm] + Phosphoenolpyruvate [cytosol] => D-Glucosamine 6-phosphate [cytosol] + Pyruvate [cytosol] | several | - | manX and manY and manZ and ptsH and ptsI | -
L-glutamine transport via ABC system (periplasm) | ATP [cytosol] + L-Glutamine [periplasm] + H2O [cytosol] => ADP [cytosol] + L-Glutamine [cytosol] + H+ [cytosol] + Phosphate [cytosol] | several | 3.6.3.21 | glnH and glnP and glnQ | -
Glyceraldehyde facilitated diffusion (periplasm) | D-Glyceraldehyde [periplasm] <=> D-Glyceraldehyde [cytosol] | several | - | glpF | -
Glycine betaine transport via ABC system (periplasm) | ATP [cytosol] + Glycine betaine [periplasm] + H2O [cytosol] => ADP [cytosol] + Glycine betaine [cytosol] + H+ [cytosol] + Phosphate [cytosol] | several | - | yehW and yehX and yehY and yehZ | -
Glycine betaine transport via proton symport (periplasm) | Glycine betaine [periplasm] + H+ [periplasm] => Glycine betaine [cytosol] + H+ [cytosol] | several | - | yeaV or proP | -
L-glutamate transport via ABC system (periplasm) | ATP [cytosol] + L-Glutamate [periplasm] + H2O [cytosol] => ADP [cytosol] + L-Glutamate [cytosol] + H+ [cytosol] + Phosphate [cytosol] | several | 3.6.3.21 | gltI and gltJ and gltK and gltL | -
4-aminobutyrate/glutamate antiport (periplasm) | 4-Aminobutanoate [cytosol] + L-Glutamate [periplasm] <=> 4-Aminobutanoate [periplasm] + L-Glutamate [cytosol] | several | - | gadC | -
4-aminobutyrate transport in via proton symport (periplasm) | 4-Aminobutanoate [periplasm] + H+ [periplasm] => 4-Aminobutanoate [cytosol] + H+ [cytosol] | several | - | gabP | -
L-glutamate transport via proton symport, reversible (periplasm) | L-Glutamate [periplasm] + H+ [periplasm] <=> L-Glutamate [cytosol] + H+ [cytosol] | several | - | gltP | -
Sn-Glycerol 2-phosphate transport via ABC system (periplasm) | ATP [cytosol] + Glycerol 2-phosphate [periplasm] + H2O [cytosol] => ADP [cytosol] + Glycerol 2-phosphate [cytosol] + H+ [cytosol] + Phosphate [cytosol] | several | - | ugpA and ugpB and ugpC and ugpE | -
Na+/glutamate symport (periplasm) | L-Glutamate [periplasm] + Sodium [periplasm] => L-Glutamate [cytosol] + Sodium [cytosol] | several | - | gltS | -
Sn-Glycerol 3-phosphate transport via ABC system (periplasm) | ATP [cytosol] + Glycerol 3-phosphate [periplasm] + H2O [cytosol] => ADP [cytosol] + Glycerol 3-phosphate [cytosol] + H+ [cytosol] + Phosphate [cytosol] | several | 3.6.3.20 | ugpA and ugpB and ugpC and ugpE | -
Glycerol-3-phosphate : phosphate antiporter (periplasm) | Glycerol 3-phosphate [periplasm] + Phosphate [cytosol] => Glycerol 3-phosphate [cytosol] + Phosphate [periplasm] | several | - | glpT | -
D-glycerate transport via proton symport, reversible (periplasm) | (R)-Glycerate [periplasm] + H+ [periplasm] <=> (R)-Glycerate [cytosol] + H+ [cytosol] | several | - | gudP or garP | -
Glycolate transport via proton symport, reversible (periplasm) | Glycolate [periplasm] + H+ [periplasm] <=> Glycolate [cytosol] + H+ [cytosol] | several | - | yghK | -
Glycolate transport via sodium symport (periplasm) | Glycolate [periplasm] + Sodium [periplasm] => Glycolate [cytosol] + Sodium [cytosol] | several | - | actP | -
Guanosine transport in via proton symport (periplasm) | Guanosine [periplasm] + H+ [periplasm] => Guanosine [cytosol] + H+ [cytosol] | several | - | nupG | -
Glycerol transport via channel (periplasm) | Glycerol [cytosol] <=> Glycerol [periplasm] | several | - | glpF (can also be spontaneous) | -
Glycine transport in via proton symport (periplasm) | Glycine [periplasm] + H+ [periplasm] => Glycine [cytosol] + H+ [cytosol] | several | - | cycA or yeaV | -
Glycine transport in via proton symport (periplasm) | Glycine [periplasm] + H+ [periplasm] <=> Glycine [cytosol] + H+ [cytosol] | several | - | - | -
Glycine transport in via sodium symport (periplasm) | Glycine [periplasm] + Sodium [periplasm] => Glycine [cytosol] + Sodium [cytosol] | several | - | yaaJ | -
Guanine transport in via proton symport (periplasm) | Guanine [periplasm] + H+ [periplasm] => Guanine [cytosol] + H+ [cytosol] | several | - | yicE | -
Guanine transport via diffusion (periplasm) | Guanine [periplasm] <=> Guanine [cytosol] | several | - | - | -
H2O transport via diffusion (periplasm) | H2O [periplasm] <=> H2O [cytosol] | several | - | aqpZ (can also be spontaneous) | -
Hydrogen transport diffusion (periplasm) | Hydrogen [periplasm] <=> Hydrogen [cytosol] | several | - | none (spontaneous) | -
H2s transport (periplasm) | Hydrogen sulfide [cytosol] => Hydrogen sulfide [periplasm] | several | - | none (spontaneous) | -
3-hydroxycinnamic acid transport via proton symport, reversible (periplasm) | 3-hydroxycinnamic acid [periplasm] + H+ [periplasm] <=> 3-hydroxycinnamic acid [cytosol] + H+ [cytosol] | several | - | mhpT | -
Hypoxanthine transport (periplasm) | Hypoxanthine [periplasm] <=> Hypoxanthine [cytosol] | several | - | - | -
L-idonate transport via proton symport, reversible (periplasm) | H+ [periplasm] + L-Idonate [periplasm] <=> H+ [cytosol] + L-Idonate [cytosol] | several | 3.6.3 | idnT | -
L-histidine transport via ABC system (periplasm) | ATP [cytosol] + H2O [cytosol] + L-Histidine [periplasm] => ADP [cytosol] + H+ [cytosol] + L-Histidine [cytosol] + Phosphate [cytosol] | several | 3.6.3.21 | hisJ and hisM and hisP and hisQ | -
L-histidine reversible transport via proton symport (periplasm) | H+ [periplasm] + L-Histidine [periplasm] <=> H+ [cytosol] + L-Histidine [cytosol] | several | - | aroP | -
L-isoleucine transport via ABC system (periplasm) | ATP [cytosol] + H2O [cytosol] + L-Isoleucine [periplasm] => ADP [cytosol] + H+ [cytosol] + L-Isoleucine [cytosol] + Phosphate [cytosol] | several | - | livF and livG and livH and livJ and livM | -
L-isoleucine reversible transport via proton symport (periplasm) | H+ [periplasm] + L-Isoleucine [periplasm] <=> H+ [cytosol] + L-Isoleucine [cytosol] | several | - | brnQ | -

Subsystem: Transport, Inner Membrane